Organism: Homo sapiens
Source: CollecTRI2
Regulator class: candidate transcription cofactor
Content: signed links from curated resources and from text mining of abstracts (ExTRI2); counts in brackets are statements of an increase or a decrease

Activated targets (31):
- ACAT1 (acetyl-CoA acetyltransferase 1): ExTRI2; PMID 33103371, 36921688
- ALDH9A1 (aldehyde dehydrogenase 9 family member A1): ExTRI2; PMID 36921688
- BECN1 (beclin 1): ExTRI2, SIGNOR (3 up, 0 down); PMID 31608237, 34788008
- BHMT (betaine--homocysteine S-methyltransferase): ExTRI2; PMID 36921688
- CCN2 (cellular communication network factor 2): ExTRI2; PMID 38112979
- CDC42 (cell division cycle 42): ExTRI2; PMID 36254990
- CPS1 (carbamoyl-phosphate synthase 1): ExTRI2 (6 up, 0 down); PMID 25700560, 23978077, 19410549, 20157539, 20097174, 24703693, 27052737
- CPT1A (carnitine palmitoyltransferase 1A): ExTRI2; PMID 35220131
- FOXO3 (forkhead box O3): ExTRI2; PMID 25981116
- G6PD (glucose-6-phosphate dehydrogenase): ExTRI2 (2 up, 0 down); PMID 27113762
- GLUD1 (glutamate dehydrogenase 1): ExTRI2 (3 up, 0 down); PMID 29416026, 36921688, 10553655
- GNMT (glycine N-methyltransferase): ExTRI2; PMID 36921688
- HIF1A (hypoxia inducible factor 1 subunit alpha): ExTRI2; PMID 35576836
- HK2 (hexokinase 2): ExTRI2; PMID 35576836
- HMGCS2 (3-hydroxy-3-methylglutaryl-CoA synthase 2): ExTRI2 (2 up, 0 down); PMID 36602721, 24315375
- HMOX1 (heme oxygenase 1): ExTRI2; PMID 31815138, 33836263, 31456942
- IDH2 (isocitrate dehydrogenase (NADP(+)) 2): ExTRI2 (5 up, 1 down); PMID 35995176, 33455080, 27113762, 33479498
- IRF3 (interferon regulatory factor 3): ExTRI2 (2 up, 0 down); PMID 34158847
- LDHB (lactate dehydrogenase B): ExTRI2; PMID 30443978
- MITF (melanocyte inducing transcription factor): ExTRI2; PMID 33945506
- MYC (MYC proto-oncogene, bHLH transcription factor): ExTRI2; PMID 33945506
- NFE2L2 (NFE2 like bZIP transcription factor 2): ExTRI2, SIGNOR (4 up, 0 down); PMID 31815138, 25070488, 31456942, 33836263
- PDC (phosducin): ExTRI2; PMID 34930316
- PRKAB1 (protein kinase AMP-activated non-catalytic subunit beta 1): ExTRI2; PMID 36533528
- SERPINE1 (serpin family E member 1): ExTRI2 (3 up, 0 down); PMID 32931562
- SHMT1 (serine hydroxymethyltransferase 1): ExTRI2; PMID 36921688
- SIRT3 (sirtuin 3): ExTRI2, SIGNOR (2 up, 0 down); PMID 31608237
- SOD1 (superoxide dismutase 1): ExTRI2 (3 up, 0 down); PMID 35995176, 33836263, 24140062
- SOD2 (superoxide dismutase 2): ExTRI2 (2 up, 0 down); PMID 25541039, 36096355
- TBK1 (TANK binding kinase 1): ExTRI2; PMID 34158847
- TKT (transketolase): ExTRI2; PMID 36253417

Repressed targets (35):
- PDX1 (pancreatic and duodenal homeobox 1): ExTRI2; PMID 30116390
- TPI1 (triosephosphate isomerase 1): ExTRI2; PMID 31461438
- UCP1 (uncoupling protein 1): ExTRI2; PMID 31000437, 32413611
- CYCS (cytochrome c, somatic): ExTRI2; PMID 31815138
- BCL2 (BCL2 apoptosis regulator): ExTRI2 (1 up, 2 down); PMID 31815138, 30098330, 26585387
- KHDRBS1 (KH RNA binding domain containing, signal transduction associated 1): ExTRI2; PMID 37688624
- APP (amyloid beta precursor protein): ExTRI2; PMID 34788008
- MAK (male germ cell associated kinase): ExTRI2 (0 up, 2 down); PMID 33567897, 33984464
- FABP4 (fatty acid binding protein 4): ExTRI2; PMID 35603953
- EGFR (epidermal growth factor receptor): ExTRI2 (1 up, 1 down); PMID 33516270
- CLDN5 (claudin 5): ExTRI2; PMID 29622432
- PRDX1 (peroxiredoxin 1): ExTRI2; PMID 23995836
- SUN2 (Sad1 and UNC84 domain containing 2): ExTRI2; PMID 26658802
- ACOX1 (acyl-CoA oxidase 1): ExTRI2; PMID 29491006
- DNM1L (dynamin 1L): ExTRI2; PMID 28340937
- GOT1 (glutamic-oxaloacetic transaminase 1): ExTRI2; PMID 34245764
- CASP3 (caspase 3): ExTRI2 (0 up, 2 down); PMID 30098330, 33191606
- OCLN (occludin): ExTRI2 (1 up, 1 down); PMID 29622432
- FGF21 (fibroblast growth factor 21): ExTRI2 (1 up, 1 down); PMID 34368135
- ECI2 (enoyl-CoA delta isomerase 2): ExTRI2; PMID 26388266
- ME2 (malic enzyme 2): ExTRI2; PMID 23995836
- LRPPRC (leucine rich pentatricopeptide repeat containing): ExTRI2; PMID 33681201
- EIF3B (eukaryotic translation initiation factor 3 subunit B): ExTRI2; PMID 33681201
- GLS (glutaminase): ExTRI2 (2 up, 4 down); PMID 37627630, 35963851, 31843902, 32391426, 25700560, 36999421
- E2F1 (E2F transcription factor 1): ExTRI2 (0 up, 2 down); PMID 29115436
- IL1B (interleukin 1 beta): ExTRI2 (1 up, 4 down); PMID 28614718, 35770730, 34949659
- IFNB1 (interferon beta 1): ExTRI2; PMID 34158847
- TP53 (tumor protein p53): ExTRI2 (0 up, 2 down); PMID 34642466
- MAVS (mitochondrial antiviral signaling protein): ExTRI2 (0 up, 2 down); PMID 32301534
- SNAI1 (snail family transcriptional repressor 1): ExTRI2; PMID 30662803
- BAX (BCL2 associated X, apoptosis regulator): ExTRI2; PMID 31815138
- CD40 (CD40 molecule): ExTRI2; PMID 31158122
- PKM (pyruvate kinase M1/2): ExTRI2; PMID 28614718, 28036303
- BCL2L1 (BCL2 like 1): ExTRI2; PMID 30098330, 24192575
- CDH1 (cadherin 1): ExTRI2; PMID 30662803

Targets with no sign in the literature, given a positive sign by the database's default rules (18):
- ACADVL (acyl-CoA dehydrogenase very long chain): ExTRI2; PMID 25811481
- AIFM1 (apoptosis inducing factor mitochondria associated 1): ExTRI2; PMID 36653443
- BCL2L11 (BCL2 like 11): ExTRI2; PMID 34279763
- CCND1 (cyclin D1): ExTRI2; PMID 33103371
- CYP11A1 (cytochrome P450 family 11 subfamily A member 1): ExTRI2; PMID 22585829
- GCDH (glutaryl-CoA dehydrogenase): ExTRI2; PMID 35853430
- GCLC (glutamate-cysteine ligase catalytic subunit): ExTRI2; PMID 33836263
- INS (insulin): ExTRI2; PMID 32415480
- KEAP1 (kelch like ECH associated protein 1): ExTRI2; PMID 33836263
- LDHA (lactate dehydrogenase A): ExTRI2; PMID 35278714
- MMP9 (matrix metallopeptidase 9): ExTRI2; PMID 33103371
- MUS81 (MUS81 structure-specific endonuclease subunit): ExTRI2; PMID 31142662
- NQO1 (NAD(P)H quinone dehydrogenase 1): ExTRI2; PMID 33836263
- PPARG (peroxisome proliferator activated receptor gamma): ExTRI2; PMID 31010955
- PRDM16 (PR/SET domain 16): ExTRI2; PMID 31010955
- S100A10 (S100 calcium binding protein A10): ExTRI2; PMID 30394687
- SIRT1 (sirtuin 1): ExTRI2; PMID 31608237
- ZEB1 (zinc finger E-box binding homeobox 1): ExTRI2; PMID 31142662

Regulator: SIRT5 (sirtuin 5)
